Heme O biosynthesis in Serratia proteamaculans (strain 568)

Class: Porphyrin-containing compound metabolism

Sub-pathway: heme O from protoheme
Step 1 of 1: Protoheme IX farnesyltransferase, gene cyoE (Spro_1086), UniProt A8GAQ0, EC 2.5.1.141
  heme b + (2E,6E)-farnesyl diphosphate + H2O = Fe(II)-heme o + diphosphate [RHEA:28070]
  Location: Cell inner membrane; Multi-pass membrane protein
  Evidence for the pathway: by sequence model
